Schematic model of Nrf2 regulation by Keap1
KPNA6 (Importin α7)-Mediated Nuclear Import of Keap1 Represses the Nrf2-Dependent Antioxidant Response  . Zheng Sun, et al. Mol Cell Biol. 2011 May;31(9):1800-1811. PMC3133232, F8

Schematic model of Nrf2 regulation by Keap1. Keap1 is a key regulator of the Nrf2-signaling pathway and serves as a molecular switch to turn the Nrf2-mediated antioxidant response on and off. (1) Oxidative stress or chemopreventive compounds cause a conformational change in the Keap1-Cul3-E3 ubiquitin ligase by acting on specific cysteine residues in Keap1. (2) Nuclear translocation of Nrf2: a decrease in Nrf2 degradation results in nuclear translocation of free Nrf2 and activation of Nrf2 target genes. (3) Nuclear translocation of Keap1: unlatching of the Kelch domain in Keap1 from Nrf2 also exposes an NLS to KPNA6, and Keap1 enters the nucleus with the assistance of KPNA6/importin β. (4) Turning off of the signal: Keap1 removes Nrf2 from the ARE of downstream genes. The Keap1-Nrf2 complex is then transported out of the nucleus by the strong NES in Keap1. (5) In the cytosol, the Nrf2-Keap1 complex associates with the Cul3-Rbx1 core ubiquitin machinery, leading to degradation of Nrf2.

Automatic matches of the figure's words to Homo sapiens gene names (unchecked): KEAP1, RBX1, CUL3, MAF
